# Hydrochlorothiazide Drug Metabolism (SMP0130739)

Organism: Homo sapiens
Category: Metabolite Pathway / Metabolic

## Description
Hydrochlorothiazide is a drug that is not metabolized by the human body as determined by current research and biotransformer analysis. Hydrochlorothiazide passes through the liver and is then excreted from the body mainly through the kidney.

## Proteins
Solute carrier organic anion transporter family member 1B1 (SLCO1B1, Q9Y6L6)

## Compounds and other labels in the diagram
Hydrochlorothiazide; Liver

## References
PMID 29126136, PMID 10358072, PMID 10601278, PMID 10644574